MNXR180935: Mg-protoporphyrin IX monomethyl ester (oxidative) cyclase I

Reaction: Magnesium protoporphyrin IX monomethyl ester + O2 + NADPH = NADP(+) + 13(1)-Hydroxy-Mg-protoporphyrin IX 13-monomethyl ester + H2O
Not balanced or not checked.

The same reaction in each source database:
- ModelSEED rxn35400 (Mg-protoporphyrin IX monomethyl ester (oxidative) cyclase I; R_MPMECY1): NADPH + O2 + H+ + Magnesium protoporphyrin IX monomethyl ester = H2O + NADP + 13(1)-Hydroxy-Mg-protoporphyrin IX 13-monomethyl ester
